4-Nitro-L-tryptophan
KEGG compound C22980

Properties
  Formula: C11H11N3O4
  Exact mass: 249.0750
  Mol weight: 249.22

Reactions
  L-Tryptophan + Nitric oxide + Oxygen + Reduced ferredoxin + H+ <=> 4-Nitro-L-tryptophan + H2O + Oxidized ferredoxin (R13417, EC 1.14.15.41)

Cross-references
  PubChem: 505028088
